MNXR195637: phenol O-methyltransferase

Reaction: S-adenosyl-L-homocysteine (MNXM1102167) + H(+) (MNXM1) + anisole (MNXM4470) = (S)-S-adenosyl-L-methionine (MNXM1363766) + phenol (MNXM320)
Mass and charge balanced.
Compounds:
- S-adenosyl-L-homocysteine (MNXM1102167; chebi:57856), C14H20N6O5S, charge 0, SMILES NC1=NC=NC2=C1N=CN2[C@@H]1O[C@H](CSCC[C@H]([NH3+])C(=O)[O-])[C@@H](O)[C@H]1O
- H(+) (MNXM1; mnx:PROTON), H, charge 1, SMILES [H+]
- anisole (MNXM4470; chebi:16579), C7H8O, charge 0, SMILES COC1=CC=CC=C1
- (S)-S-adenosyl-L-methionine (MNXM1363766; chebi:142094), C15H23N6O5S, charge 1, SMILES C[S@@+](CC[C@H]([NH3+])C(=O)[O-])C[C@H]1O[C@@H](N2C=NC3=C2N=CN=C3N)[C@H](O)[C@@H]1O
- phenol (MNXM320; chebi:15882), C6H6O, charge 0, SMILES OC1=CC=CC=C1
EC numbers: 2.1.1.25 (phenol O-methyltransferase)

The same reaction in each source database:
- SABIO-RK 1462: S-Adenosyl-L-methionine + Phenol = S-Adenosyl-L-homocysteine + Anisole
